CAK1 (SGD:S000001865)
Organism: Saccharomyces cerevisiae S288C
Type: Gene Ontology causal activity model

Annotated activities:
- CAK1 has cyclin-dependent protein kinase activity [direct assay: PMID 8781234]
- CAK1 acts in negative regulation of transcription initiation by RNA polymerase II [genetic interaction: PMID 19269370]
- CAK1 acts in G2/M transition of mitotic cell cycle [mutant phenotype: PMID 8752211]
- CAK1 acts in meiotic cell cycle [mutant phenotype: PMID 11739722]
Other statements:
- CAK1 (located in cytoplasm) [direct assay: PMID 9819350]